Organism: Sus scrofa
Assembly: Hetero22-mer

Components:
- DCTN5 (Dynactin subunit 5, UniProt A0A286ZK88), 1 copy
- DCTN1 (Dynactin subunit 1, UniProt A0A287B8J2), 2 copies
- DCTN4 (Dynactin subunit 4, UniProt A0A4X1TB62), 1 copy
- DCTN2 (Dynactin subunit 2, UniProt A0A5G2QD80), 4 copies
- the complex F-actin capping protein complex, CAPZA1 variant (CPX-26391), 1 copy
- DCTN6 (Dynactin subunit 6, UniProt D0G6S1), 1 copy
- DCTN3 (Dynactin subunit 3, UniProt F1SEC0), 2 copies
- ACTR1A (Alpha-centractin, UniProt F2Z5G5), 8 copies
- ACTR10 (Actin-related protein 10, UniProt I3LHK5), 1 copy
- ACTB (Actin, cytoplasmic 1, UniProt Q6QAQ1), 1 copy

All protein subunits: ACTB, ACTR10, ACTR1A, CAPZA1, CAPZB, DCTN1, DCTN2, DCTN3, DCTN4, DCTN5, DCTN6
EMDB maps: EMD-11313
Evidence: physical interaction evidence used in manual assertion (ECO:0000353); wwpdb:6ZNL
References: PMID 33734450, PMID 25814576, PMID 33957056

Complex: Dynactin complex
Complex Portal accession: CPX-26390

Recruited to autoinhibited dynein, a retrograde microtubule motor complex, by a coiled-coil-containing adaptor (Bicaudal-D or Hook family) protein to form the tripartite dynein-dynactin-adaptor assembly which activates the processive, unidirectional movement of dynein. Dynactin and dynein contribute to a number of motility associated events including endomembrane movement, nuclear envelope breakdown, and mitotic spindle assembly.

Properties: The dynactin complex has three main structural domains: i) a flexible shoulder consisting of DCTN1, DCTN2 and DCTN3, ii) an Arp1 (ACTR1A/ARPB) filament consisting of two protofilaments that wrap around each other and a iii) pointed barbed-end ACTR10, DCTN4, DCTN5 and DCTN6 complex. All of the components are required for a functional complex and depletion of any of the four pointed-end components results in the loss of dynactin polypeptides. CAPZA1/CAPZB cap the ACTR1A actin filament at one end, while DCTN4, DCTN5, DCTN6 and ACTR10 cap the other end.

Gene Ontology: dynein-driven meiotic oscillatory nuclear movement (GO:0030989); dynactin complex (GO:0005869); dynein complex binding (GO:0070840)